Proposed model of the role of KDM6A/B in definitive endoderm differentiation
Alterations of Epigenetic Regulators in Pancreatic Cancer and Their Clinical Implications. Brittany R. Silverman, et al. Int J Mol Sci. 2016 Dec;17(12):2138. PMC5187938, F1

Proposed model of the role of KDM6A/B in definitive endoderm differentiation. At early stage of definitive endoderm differentiation from human embryonic stem cells, KDM6A/B demethylate H3K27me3 which leads to upregulation of WNT3 expression and activation of WNT signaling pathway, which further promotes mesendoderm differentiation. At late stage, KDM6A/B activates DKK1, a WNT antagonist, to suppress WNT signaling pathway and promote mesendoderm to endoderm differentiation. Arrow indicates activation and T-bar indicates inhibition. PP: pluripotent; MD: mesendoderm; ED: endoderm.

Candidate Homo sapiens genes, from OCR of the figure and alias matching: KDM6A, KDM6B, DKK1, WNT3, CTNNB1
